Pathway figure: Core Components of Abscisic Acid Signaling and Their Post-translational Modification
Paper: Core Components of Abscisic Acid Signaling and Their Post-translational Modification. Junsub Lim, et al. Front Plant Sci. 2022;13:895698. PMC9195418, F1
Possible Homo sapiens genes, matched automatically to the figure's text: ABI1, RBX1, CUL3, PSMA1, PSMA2, PSMA3, PSMA4, PSMA5, PSMA6, PSMA7, PSMA8, PSMB1, PSMB10, PSMB2, PSMB3, PSMB4, PSMB5, PSMB6, PSMB7, PSMB8, PSMB9, PSMC1, PSMC2, PSMC3, PSMC4, PSMC5, PSMC6, PSMD1, PSMD10, PSMD11, PSMD12, PSMD13, PSMD14, PSMD2, PSMD3, PSMD4, PSMD5, PSMD6, PSMD7, PSMD8, PSMD9, PSME1, PSME2, PSME3, PSMF1, SEM1, USP5, TG, PDCD6IP, PPM1A, PPP2CA, RNF144B, DUSP11, DDB1, DDA1

Caption: Degradation of ABA core components by the 26S ubiquitin-proteasome system and endosomal-vacuole pathway. PYR1/PYLs are degraded by RSL1, RFA1/RFA4, and CRL4DDA1 through ubiquitin-proteasome system. RSL1 ubiquitinates PYR1/PYL4 on the plasma membrane (PM), after that ubiquitinated substrates are degraded by ESCRT components, FIVE1/VPS23A/ALIX via endosomal-vacuole pathway. RFA1- and RFA4/CRL4DDA1-mediated ubiquitination processes occur in the cytosol and nucleus, respectively. PP2Cs are degraded by PUB12/13, CRL3BPM3/5(BTB-MATH), PIR1/2, and RGLG1/5 through 26S proteasome. PUB12/13 degrade ABI1 by ubiquitination in the PM. RGLG1/5 ubiquitinate PP2CA/ABI2/HAB2, CRL3BPM3/5(BTB-MATH) ubiquitinate PP2CA/ABI1/HAB1, and PIR1/2 ubiquitinates PP2CA in the nucleus. This figure has been modified from .
